MNXR181899: aldehyde dehydrogenase [NAD(P)+]

Reaction: (3Z)-nonenal + NADP(+) + H2O = nonanoate + NADPH
Not balanced or not checked.
EC numbers: 1.2.1.5 (aldehyde dehydrogenase [NAD(P)(+)])

The same reaction in each source database:
- ModelSEED rxn36589 (aldehyde dehydrogenase [NAD(P)+]; ALDEHYDE-DEHYDROGENASE-NADORNOP+-RXN.c.metaexp.CPD-8505_CPD-8684_NADP_NADPH; ALDH; aldehyde:NAD(P)+ oxidoreductase): H2O + NADP + (3Z)-nonenal = NADPH + Nonanoate
